Organism: Saccharomyces cerevisiae S288C
EC: 3.1.3.-
Location: Endoplasmic reticulum membrane; Multi-pass membrane protein
General function: Involved in catalytic activity
Specific function: Dihydrosphingosine 1-phosphate phosphatase required for efficient ceramide synthesis from exogenous sphingoid bases. Involved in endocytosis and calcium-mediated signaling

Reactions
Phytosphingosine 1-phosphate + water => Phytosphingosine + phosphate
water + Sphinganine 1-phosphate => Sphinganine + phosphate

Metabolites
Phytosphingosine; Sphinganine 1-phosphate; Sphinganine; Phytosphingosine 1-phosphate; water

Gene Ontology
Component: cell part; membrane
Function: catalytic activity

References
PMID 8813765, PMID 8641269, PMID 9195906, PMID 9353337, PMID 9419344, PMID 10477278, PMID 10856228, PMID 10563329, PMID 11278643, PMID 11967828, PMID 12684378, PMID 12786943, PMID 12493772, PMID 15665377, PMID 16847258, PMID 17330950, PMID 17563356, PMID 18407956

Protein: Dihydrosphingosine 1-phosphate phosphatase LCB3 (LCB3, YJL134W, UniProt P47013); also called Long-chain base protein 3, Sphingolipid resistance protein 2